Pathway figure: Biosynthetic mechanism for fumonisins
Paper: Recent Advancements in the Biosynthetic Mechanisms for Polyketide-Derived Mycotoxins. Justin Huffman, et al. Biopolymers. ;93(9):764-776. PMC2894268, F5

Caption: Biosynthetic mechanism for fumonisins. A, the biosynthetic pathway for FB1; B, the PLP-dependent polyketide chain-releasing mechanism in fumonisin biosynthesis.
